Caption: Engineered B. subtilis strain for de novo synthesis of 2ʹ-FL using sucrose and lactose as carbon sources. Green arrows and genes indicate a heterogenous 2′-FL de novo biosynthetic pathway. Serial numbers represent the corresponding metabolic reactions. Abbreviations: F-1,6-P, fructose-1, 6-diphosphate; F6P, fructose-6-phosphate; G6P, glucose-6-phosphate; GDP-F, GDP-L-fucose; GDP-M, GDP-mannose; M1P, mannose-1-phosphate; PEP, phosphoenolpyruvate; sucrose-6P, sucrose-6-phosphate
Paper: Engineered Bacillus subtilis for the de novo production of 2′-fucosyllactose. Quanwei Zhang, et al. Microb Cell Fact. 2022;21:110. PMC9164505, F1
Pathway figure: Engineered Bacillus subtilis for the de novo production of 2′-fucosyllactose
